# probable transcriptional regulator (PA1836)

Organism: Pseudomonas aeruginosa PAO1
Location: Cytoplasmic
Specific function: DNA binding

## Gene Ontology
Function: DNA binding